Carbohydrate degradation in Rhodobacter capsulatus (Rhodopseudomonas capsulata)

Class: Carbohydrate degradation

Member: Ribulose-phosphate 3-epimerase, gene rpe, UniProt P51012, EC 5.1.3.1
  D-ribulose 5-phosphate = D-xylulose 5-phosphate [RHEA:13677]
  Cofactors: a divalent metal cation
  Function: Catalyzes the reversible epimerization of D-ribulose 5-phosphate to D-xylulose 5-phosphate.
  Evidence for the pathway: by sequence model
